A KEGG ortholog group

[Pathways]
* Neuroactive ligand-receptor interaction (map04080)
* Hormone signaling (map04081)

[Functional classification]
* KEGG Orthology (KO) > Brite Hierarchies > Protein families: signaling and cellular processes > G protein-coupled receptors
* G protein-coupled receptors > Rhodopsin family > Peptide > Melanin-concentrating hormone (MCH)

This ortholog is melanin-concentrating hormone receptor 2.
KEGG ortholog K05054
Symbol: MCHR2

[Genes in model organisms]
* Homo sapiens (human): MCHR2
* Danio rerio (zebrafish): mchr2a, mchr2b

[Cross-references]
* GO: 0030273

[References]
* Hill J et al. Molecular cloning and functional characterization of MCH2, a novel human MCH receptor. J Biol Chem 276:20125-9 (2001) PMID:11274220
